cdkn1ca (ZFIN:ZDB-GENE-040123-1)
GO-CAM causal activity model. Organism: Danio rerio.

Annotated activities:
- cdkn1ca acts causally upstream of or within cell fate specification [PMID 16033893]
- cdkn1ca acts causally upstream of or within negative regulation of mitotic cell cycle [PMID 15891769]
- cdkn1ca acts causally upstream of or within glial cell differentiation [PMID 16033893]